Pathway figure: Targeting the Hepcidin-Ferroportin Axis to Develop New Treatment Strategies for Anemia of Chronic Disease and Anemia of Inflammation
Paper: Targeting the Hepcidin-Ferroportin Axis to Develop New Treatment Strategies for Anemia of Chronic Disease and Anemia of Inflammation. Chia Chi Sun, et al. Am J Hematol. ;87(4):392-400. PMC3653431, F2
Candidate Homo sapiens genes, from OCR of the figure and alias matching: BMP6, HJV, JAK1, JAK2, STAT3, SMAD5, SMAD1, AAA3, SMAD4

Caption: Since excess hepcidin leads to ACD, blocking the signaling pathways responsible for hepcidin synthesis, neutralizing hepcidin's effect on ferroportin or promoting ferroportin function may ameliorate ACD (red lines).Hepcidin production can be effectively inhibited by the following BMP6-HJV-SMAD inhibitors: soluble HJV.Fc protein (Ferrumax Pharmaceuticals), monoclonal anti-BMP6 antibodies, or the glycosaminoglycan heparin sequester BMP6, preventing its interaction with BMPR and membrane anchored HJV; the dorsomophin derivative LDN-193189 inhibits BMP type I receptor activity. Alcohol may also inhibit hepcidin synthesis by dampening the BMP-SMAD pathway.Anti-inflammatory therapeutics suppress IL-6 mediated hepcidin gene expression by: blocking antibody to IL-6 Siltuximab (Janssen Biotech Inc); neutralizing antibody to IL-6 receptor Tocilizumab (Genentech); or STAT3 pathway inhibitors, which block the phosphorylation of STAT3 (AG490) or its transcription factor binding activity (PpYLKTK).Vitamin D can also downregulate hepcidin transcription but the mechamism is unknown.Hepcidin protein expression or activity may be inhibited directly by: hepcidin siRNA []; hepcidin anti-sense oligonucleotides (Xenon Pharmaceuticals and ISIS Pharmaceuticals); or direct hepcidin antagonists, including anti-hepcidin antibodies (Amgen, Eli Lilly), hepcidin sequestering anticalins (Pieris AG) or hepcidin binding spiegelmers (NOXXON Pharma).Ferroportin agonists/ stabilizers, which modify the ferroportin-hepcidin interaction or increase ferroportin's resistance to hepcidin (Eli-Lilly), may theoretically ameliorate anemia by maintaining ferroportin activity and allowing iron influx.
